MNXR204926: reaction in the MetaNetX namespace

Reaction: N-acetylneuraminosyl-D-galactosyl-N-acetyl-D-galactosaminyl-(N-acetylneuraminosyl)-D-galactosyl-D-glucosylceramide dianion [side 1] = Gda1 Hs [side 2]
Not balanced or not checked. Transport between compartments.
Compounds:
- N-acetylneuraminosyl-D-galactosyl-N-acetyl-D-galactosaminyl-(N-acetylneuraminosyl)-D-galactosyl-D-glucosylceramide dianion (MNXM1563985; vmhM:gd1a_hs), C67H111N4O39*, charge -2, SMILES [*]C(=O)N[C@@H](CO[C@@H]1O[C@H](CO)[C@@H](O[C@@H]2O[C@H](CO)[C@H](O[C@@H]3O[C@H](CO)[C@H](O)[C@H](O[C@@H]4O[C@H](CO)[C@H](O)[C@H](O[C@]5(C(=O)[O-])C[C@H](O)[C@@H](NC(C)=O)C([C@H](O)[C@H](O)CO)O5)[C@H]4O)[C@H]3NC(C)=O)[C@H](O[C@]3(C(=O)[O-])C[C@H](O)[C@@H](NC(C)=O)C([C@H](O)[C@H](O)CO)O3)[C@H]2O)[C@H](O)[C@H]1O)[C@H](O)/C=C/CCCCCCCCCCCCC
- Gda1 Hs (MNXM1563989; vmhM:gda1_hs), C67H111N4O39*, charge -2, SMILES [*]C(=O)N[C@@H](CO[C@@H]1O[C@H](CO)[C@@H](O[C@@H]2O[C@H](CO)[C@H](O[C@@H]3O[C@H](CO)[C@H](O)[C@H](O[C@@H]4O[C@H](CO)[C@H](O)[C@H](O[C@]5(C(=O)[O-])C[C@H](O)[C@@H](NC(C)=O)[C@H]([C@H](O)[C@H](O)CO)O5)[C@H]4O)[C@H]3NC(C)=O)[C@H](O[C@]3(C(=O)[O-])C[C@H](O)[C@@H](NC(C)=O)[C@H]([C@H](O)[C@H](O)CO)O3)[C@H]2O)[C@H](O)[C@H]1O)[C@H](O)/C=C/CCCCCCCCCCCCC

The same reaction in each source database:
- VMH GDA1tn: N-acetylneuraminosyl-D-galactosyl-N-acetyl-D-galactosaminyl-(N-acetylneuraminosyl)-D-galactosyl-D-glucosylceramide dianion [cytosol] => Gda1 Hs [nucleus]
